AICDA (activation-induced cytidine deaminase)
Signalling relations curated in SPIKE. Organism: Homo sapiens.

- Upstream: CREB1 activates (+) AICDA by transcription regulation. CREB1 TF target genes [Sherman 2010, PMID 20864035]
- Interacts with: TRAF6 (IP) [PMID 17353931]; ANGPTL4 (IP) [PMID 17353931]; BCAR3 (IP) [PMID 17353931]; BAK1 (IP) [PMID 17353931]; HLA-B (IP) [PMID 17353931]